Reaction: 1' Phosphoethanolamin lipidIVa (MNXM147659) + Periplasmic lipid A binding protein (MNXM148424) = 1' Phosphoethanolamin lipidIVa (MNXM147660)
Not balanced or not checked.
Compounds:
- 1' Phosphoethanolamin lipidIVa (MNXM147659; biggM:enlipidA)
- Periplasmic lipid A binding protein (MNXM148424; biggM:LptA)
- 1' Phosphoethanolamin lipidIVa (MNXM147660; biggM:enlipidA_LptA)

The same reaction in each source database:
- BiGG: 1' Phosphoethanolamin lipidIVa C70H132N3O26P3 = Periplasmic lipid A binding protein + 1' Phosphoethanolamin lipidIVa C70H132N3O26P3

Names: Phosphoethanolamine lipid IVa transport via vector periplasm to extracellular

Source identifiers: BiGG ENLIPIDAt1ex
MetaNetX MNXR138264
